Tioconazole (JAN/USP/INN)
KEGG drug D00890
Also called: Vagistat-1 (TN)

Properties:
  Formula: C16H13Cl3N2OS
  Exact mass: 385.9814
  Mol weight: 387.71

Efficacy:
  Antifungal, Ergosterol biosynthesis inhibitor

Targets:
  sterol 14alpha-demethylase

Pathways of the targets:
  Steroid biosynthesis (ko00100)

Interactions:
  Drug interaction

Class:
  Antifungal
  DG01883  Imidazole antifungal

Classification:
  Anatomical Therapeutic Chemical (ATC) classification > D DERMATOLOGICALS > D01 ANTIFUNGALS FOR DERMATOLOGICAL USE > D01A ANTIFUNGALS FOR TOPICAL USE > D01AC Imidazole and triazole derivatives > D01AC07 Tioconazole
  Anatomical Therapeutic Chemical (ATC) classification > G GENITO URINARY SYSTEM AND SEX HORMONES > G01 GYNECOLOGICAL ANTIINFECTIVES AND ANTISEPTICS > G01A ANTIINFECTIVES AND ANTISEPTICS, EXCL. COMBINATIONS WITH CORTICOSTEROIDS > G01AF Imidazole derivatives > G01AF08 Tioconazole
  Risk category of Japanese OTC drugs > Second-class OTC drugs > Inorganic and organic chemicals > Tioconazole
  Drug groups > Antifungal > DG01883  Imidazole antifungal
  Antimicrobials > Antifungals > Ergosterol biosynthesis inhibitor > Imidazole
  Rx-to-OTC switch list in the USA [br08315.html]
  Rx-to-OTC switch list in Japan [br08314.html]

Comment:
  Imidazole derivative
  Same as: C08082
  ATC code: D01AC07 G01AF08

Cross-references:
  CAS: 65899-73-2
  PubChem: 7847954
  ChEBI: 77898 9604
  LigandBox: D00890
  J-GLOBAL: J3.525D
